Type: small molecule
Organism: Homo sapiens

Curated causal relations that act on it:
- TIGAR (Fructose-2,6-bisphosphatase TIGAR) down-regulates the quantity of [this small molecule] by chemical modification.
  Evidence (PMID 27803158; Homo sapiens): TP53 inducible glycolysis and apoptosis regulator (TIGAR) is a bisphosphatase that reduces glycolysis and is highly expressed in carcinoma cells in the majority of human breast cancers. TIGAR decreases glycolysis by functioning as a bisphosphatase that reduces levels of intracellular fructose-2,6-bisphosphate (Fru-2,6-P2) and 2,3-bisphosphoglycerate (7, 9), which are regulators of glycolysis.

Regulated entity: beta-D-fructofuranose 2,6-bisphosphate(4-)
Identifier: CHEBI:58579